TNFRSF17: innate immunity interactions
Curated in InnateDB. Organism: Homo sapiens.

- TNFSF13B interacts with TNFRSF17 (physical association). surface plasmon resonance, PMID 12571250; affinity chromatography technology, PMID 10908663
- TRAF5 interacts with TNFRSF17 (physical association). pull down, B cell, B-lymphoma cell line, PMID 20676093; affinity chromatography technology, PMID 20676093
- TRAF6 interacts with TNFRSF17 (physical association). pull down, B cell, B-lymphoma cell line, PMID 20676093; affinity chromatography technology, PMID 20676093